Organism: Homo sapiens

Regulation collected from pathway and interaction resources:
1. TBK1 (Serine/threonine-protein kinase TBK1) activates [this gene product] [HPRD, InnateDB, PhosphoPoint, PhosphoSite, SIGNOR, iPTMnet; PMID 16281057, 23649622]
2. ATM (Serine-protein kinase ATM) acts on [this gene product] [SPIKE; PMID 17525332]
3. E2F4 (Transcription factor E2F4) regulates transcription of [this gene product] [HTRIdb; PMID 17531812]
4. FOXP3 (Forkhead box protein P3) regulates transcription of [this gene product] [HTRIdb; PMID 20554955]
5. hsa-miR-146;hsa-miR-146a targets the mRNA of [this gene product] [miRTarBase; PMID 23963696]
6. Phosphorylation at Ser133 by TBK1 [PhosphoSite, SIGNOR; PMID 23649622]
7. Phosphorylation at Ser185 by TBK1 [PhosphoSite, SIGNOR; PMID 23649622]
8. Phosphorylation at Ser187 by TBK1 [PhosphoSite, SIGNOR; PMID 23649622]
9. Phosphorylation at Ser188 by TBK1 [PhosphoSite, SIGNOR; PMID 23649622]
10. Phosphorylation at Ser190 by TBK1 [PhosphoSite, SIGNOR; PMID 23649622]
11. Phosphorylation at Ser198 by TBK1 [PhosphoSite, SIGNOR; PMID 23649622]
12. Binding partners, no direction known: [this gene product] [HINT, HPRD; PMID 18782753, 30622739, 16281057]; STRN3 [HINT, HuRI, IntAct; PMID 18782753, 24366813, 26496610, 30622739, 33961781, 35271311, 32296183]; STX11 [HINT, HuRI, IntAct; PMID 33961781, 32296183]; TRAF3IP3 [HINT, IntAct, SPIKE; PMID 18782753, 33961781]; ZC2HC1C [HINT, HuRI; PMID 33961781]

Intercellular roles and location: intracellular

Target: SIKE1
Identifier: Q9BRV8
Protein name: Suppressor of IKBKE 1